The Wnt signaling pathway in transgenic mice
Wnt/β-Catenin Signaling Promotes Differentiation of Ischemia-Activated Adult Neural Stem/Progenitor Cells to Neuronal Precursors. Jan Kriska, et al. Front Neurosci. 2021;15:628983. PMC7947698, FIGURE 1

Modulation of the Wnt signaling pathway in transgenic mice. (A) A simplified scheme of the canonical Wnt signaling pathway that shows by color-coding where the alterations in the cascade take place. (B–E) Schemes depicting genetic modifications present in the mouse strains used in the study. (B) The transcription of the Wnt-responsive genes in the nucleus is blocked by dominant negative T-Cell Factor 4 (dnTCF4; orange) fused to the enhanced green fluorescent protein (EGFP; light green). (C) Suppression of Wnt signaling at the membrane receptor level, due to the overexpression of a secreted Wnt inhibitor Dickkopf 1 (Dkk1; dark pink). (D) Activation of the pathway by the production of a stable variant of β-catenin. Cre-mediated excision of exon 3 (E3) removes the amino acid sequence involved in the degradation of the protein, and thus stable β-catenin aberrantly hyper-activates Wnt target genes (dark green). (E) Cre deletor mouse Rosa26-CreERT2 carries the gene encoding tamoxifen/4-hydroxytamoxifen (TAM/4OHT)-inducible Cre recombinase, fused with a mutated form of the estrogen receptor (CreERT2). APC, adenomatous polyposis coli; E2-3, exons 2-3; GSK-3β, glycogen synthase kinase 3β; LRP, low-density lipoprotein receptor-related protein; pA, polyadenylation site; PGK-Neo, neomycin resistance cassette; SA, splice acceptor site; TCF/LEF, T-Cell Factor/Lymphoid Enhancer Factor; td, tandem dimer; Wnt, Wingless/Integrated.

Possible Homo sapiens genes, matched automatically to the figure's text: DKK1, TAM, APC, GSK3B, CTNNB1
